MNXR182252: sucrose-UDP glucosyltransferase

Reaction: CDP + sucrose + H(+) = beta-D-fructose + CDP-alpha-D-glucose
Mass and charge balanced.
EC numbers: 2.4.1.13 (sucrose synthase)

The same reaction in each source database:
- ModelSEED rxn37265 (sucrose-UDP glucosyltransferase; NDP-glucose:D-fructose 2-alpha-D-glucosyltransferase; RXN-6222.c.metaexp.BETA-D-FRUCTOSE_CDP_CDP-D-GLUCOSE; UDPglucose-fructose glucosyltransferase; sucrose synthase; sucrose synthetase; sucrose-uridine diphosphate glucosyltransferase; uridine diphosphoglucose-fructose glucosyltransferase): CDP-glucose + beta-D-Fructose = Sucrose + CDP
